# IRF7 (interferon regulatory factor 7)

Organism: Homo sapiens
Source: TRRUST v2
Content: regulatory links found by sentence-based text mining and checked by hand

Activated targets (6):
- ATF4 (activating transcription factor 4): PMID 21148039
- CD80 (CD80 molecule): PMID 16237059
- CXCL10 (C-X-C motif chemokine ligand 10): PMID 24701034
- IFNA1 (interferon alpha 1): PMID 12077266, 12242290, 21670437
- IFNA13 (interferon alpha 13): PMID 12077266
- IFNA2 (interferon alpha 2): PMID 17236232

Targets reported both ways (1):
- IFNB1 (interferon beta 1): PMID 17236232, 22698399, 22547704, 23906644

Targets, direction not stated (5):
- CCL5 (C-C motif chemokine ligand 5): PMID 10385645
- IFNL1 (interferon lambda 1): PMID 17785777
- IFNL2 (interferon lambda 2): PMID 17785777
- IFNL3 (interferon lambda 3): PMID 17785777
- NR1H4 (nuclear receptor subfamily 1 group H member 4): PMID 23372731
